Eif3f (MGI:MGI:1913335)
GO-CAM causal activity model. Organism: Mus musculus.

Annotated activities:
- Eif3f has translation initiation factor binding; input Eif3m [PMID 24003236]
Other statements:
- Eif3f (part of eukaryotic translation initiation factor 3 complex, eIF3m) [PMID 24003236]